Relations of Homo sapiens CARM1 in HumanCyc, through Pathway Commons
These relations were computed from reaction records, so a cited paper may support only one of the underlying steps.

CARM1 catalyses a step that follows the step catalysed by ADPRH [PMID 17218272]; KDM3A [PMID 16603237, 17218272, 27337104]; KDM5C [PMID 17218272, 27337104]; KDM6B [PMID 17218272, 27337104]; MAT1A [PMID 9175157, 17218272]; MAT2A [PMID 9175157, 17218272]; MAT2B [PMID 9175157, 17218272]; PARK7 [PMID 17218272, 25416785].
CARM1 catalyses a step that precedes the step catalysed by AHCY [PMID 17218272, 18769049]; AHCYL1 [PMID 17218272]; AHCYL2 [PMID 17218272]; KDM3A [PMID 16603237, 17218272, 27337104]; KDM5C [PMID 17218272, 27337104]; KDM6B [PMID 17218272, 27337104].
CARM1 controls consumption of S-adenosyl-L-methionine zwitterion [PMID 11341840, 11747826, 11751582, 17215844, 17218272, 17898714 and 1 more].
CARM1 controls production of S-adenosyl-L-homocysteine zwitterion [PMID 11341840, 11747826, 11751582, 17215844, 17218272, 17898714 and 1 more].